Pathway figure: Synthetic methylotrophic yeasts for the sustainable fuel and chemical production
Paper: Synthetic methylotrophic yeasts for the sustainable fuel and chemical production. Vanessa Wegat, et al. Biotechnol Biofuels Bioprod. 2022;15:113. PMC9587593, F2

Caption: Traditional metabolic architecture comparison of the yeast-specific XuMP pathway and the bacteria-specific RuMP cycle based on the assumption that reactions take partly place in the cytosol. The flux routing of both pathways is highlighted as shaded arrows (purple, XuMP; orange, RuMP). It has to be underlined that both pathways share all reactions of the non-oxidative pentose phosphate pathway. The figure highlights in this context the distinct routes and the interconnection. Therefore, both pathways rely closely on the regeneration of a pentose, xylulose 5-phosphate or ribulose 5-phosphate, respectively, which are condensed with formaldehyde for C1-assimilation. Key enzymes of methanol oxidation, XuMP and RuMP are shown in white, purple or orange circles, respectively. AOX: alcohol oxidase (1); DAS: dihydroxyacetone synthase (2); DAK: dihydroxyacetone kinase (3); HPS: hexulose-6-phosphate synthase (4); PHI: hexulose-6-phosphate isomerase (5). Metabolite abbreviations are: G6P: glucose 6-phosphate; 6PGL: 6-phosphogluconolactone; RU5P: ribulose 5-phosphate; HU6P: hexulose 6-phosphate; R5P: ribose 5-phosphate; XU5P: xylulose 5-phosphate; S7P: sedoheptulose 7-phosphate; SBP: sedoheptulose 1,7-bisphosphate; E4P: erythrose 4-phosphate; F6P: fructose 6-phosphate; F1,6BP: fructose 1,6-bisphosphate; G3P: glyceraldehyde 3-phosphate; DHA: dihydroxyacetone; DHAP: dihydroxyacetonephosphate; O2: molecular oxygen; CO2: molecular carbon dioxide; H2O2: molecular hydrogen peroxide; NAD(P)+: oxidized nicotinamide adenine dinucleotide (phosphate); NAD(P)H: reduced nicotinamide adenine dinucleotide (phosphate); ADP: adenosine diphosphate; ATP: adenosine triphosphate; Pi: inorganic phosphate
